Relations of Homo sapiens PRR23A in Comparative Toxicogenomics Database, through Pathway Commons

PRR23A is affected by benzo[a]pyrene [PMID 27901495]; bisphenol A [PMID 31601247]; sodium arsenite [PMID 25879800]; valproic acid [PMID 29154799].